MNXR134104: carboxylesterase

Reaction: (1S)-trans-3-(2,2-Dichlorovinyl)-2,2-dimethylcyclopropane carboxylate (MNXM1103539) + alpha-Cyano-(6-methoxy-2-naphthyl)-methanol (MNXM162789) = (S)-alpha-Cyano(6-methoxy-2-naphthyl)-methyl-(1S)-trans-3-(2,2-dichlorovinyl)-2,2-dimethylcyclopropane carboxylate (MNXM165378) + H2O (WATER)
Not balanced or not checked.
Compounds:
- (1S)-trans-3-(2,2-Dichlorovinyl)-2,2-dimethylcyclopropane carboxylate (MNXM1103539; sabiorkM:24670)
- alpha-Cyano-(6-methoxy-2-naphthyl)-methanol (MNXM162789; sabiorkM:24687), C13H11NO2, charge 0, SMILES COC1=CC=C2C=C(C(O)C#N)C=CC2=C1
- (S)-alpha-Cyano(6-methoxy-2-naphthyl)-methyl-(1S)-trans-3-(2,2-dichlorovinyl)-2,2-dimethylcyclopropane carboxylate (MNXM165378; sabiorkM:24782)
- H2O (WATER; mnx:WATER), H2O, charge 0, SMILES [H]O[H]
EC numbers: 3.1.1.1 (carboxylesterase)

The same reaction in each source database:
- SABIO-RK 9907: H2O + (S)-alpha-Cyano(6-methoxy-2-naphthyl)-methyl-(1S)-trans-3-(2,2-dichlorovinyl)-2,2-dimethylcyclopropane carboxylate = (1S)-trans-3-(2,2-Dichlorovinyl)-2,2-dimethylcyclopropane carboxylate + (S)-alpha-Cyano(6-methoxy-2-naphthyl)-methanol
